pyruvate fermentation to acetate IV

Organisms with evidence: Chlamydomonas reinhardtii
Source: PlantCyc 17.0

Reactions in order:
1. coenzyme A + pyruvate <=> acetyl-CoA + formate (EC 2.3.1.54; PYRUVFORMLY-RXN)
   enzyme: pyruvate formate-lyase [Chlamydomonas reinhardtii], encoded by Cre01.g044800; located in chloroplast, mitochondrion; evidence: PMID 17932292, 16452484. Note: Pyruvate-formate lyase; may contain organelle targeting peptide; corresponds to GI:585666 (a C-terminal fragment), induced under phosphate deprivation; also known as formate acetyltransferase ProMEX peptides
[acetate and ATP formation from acetyl-CoA I]
2. phosphate + acetyl-CoA <=> acetyl phosphate + coenzyme A (EC 2.3.1.8; PHOSACETYLTRANS-RXN)
   enzyme: phosphate acetyltransferase [Chlamydomonas reinhardtii], encoded by PAT2 (Cre09.g396650.t1.1); located in chloroplast. Note: Although phosphate acetyltransferase (PAT) activity is typically associated with bacteria, there is definite evidence for phosphate acetyltransferase activity in Chlamydomonas reinhardtii. In addition, sequence similarity analysis as well as a number of studies that focus on changes in transcript and metabolite levels suggest that PAT2 is a chloroplast-localized phosphate acetlytransferase in the eukaryotic alga Chlamydomonas reinhardtii [PMID 16452484, 22353371, 20190198]. Nevertheless, no enzymatic activity has been experimentally demonstrated for the protein sequence associated with this record to date.
3. ADP + acetyl phosphate <=> ATP + acetate (EC 2.7.2.15, 2.7.2.1; ACETATEKIN-RXN)
   enzyme: acetate kinase [Chlamydomonas reinhardtii], encoded by ACK1 (Cre09.g396700.t1.1); located in chloroplast; evidence: PMID 16452484, 17932292, 20190198. Note: ACK1 is assumed to act as an acetate kinase [PMID 16452484, 22353371]. There is definite evidence for acetate kinase activity in Chlamydomonas reinhardtii, but, to date, no explicit evidence links this protein sequence to the experimentally observed activity. ACK1 has a potential N-terminalal organelle targeting sequence which would be consistent with its observed chloroplast localization.

Genes (3): Cre01.g044800, PAT2, ACK1

Identifier: PWY-5485
Pathway class: Pyruvate Fermentation to Acetate
Sub-pathways: acetate and ATP formation from acetyl-CoA I
References: PMID 22353371

Summary:
Summary from MetaCyc: Unlike the decarboxylating pyruvate decarboxylase / pyruvate ferredoxin oxidoreductase enzymes, which convert pyruvate to acetyl-CoA and CO2 (see pyruvate fermentation to acetate I), pyruvate formate-lyase (Pfl) catalyzes the reversible, coenzyme A-dependent, nonoxidative dissimilation of pyruvate to acetyl-coenzyme A and formate. The enzyme forms the major route of pyruvate catabolism in many anaerobically growing bacteria. The cleavage of the pyruvate C-C bond is catalyzed by an organic free radical that is located on a glycyl residue of the enzyme [PMID 2553398, 1310545]. The radical is introduced to the polypeptide chain in a reaction catalyzed by a Pfl-activating enzyme (Act) [PMID 2248795, 15581584]. While in some organisms, such as Escherichia coli K12, Enterococcus faecalis, and Streptococcus mutans, the enzyme fulfills a catabolic function [PMID 4978444, 7061379, 15516572, 16332852], in other organisms, such as Clostridium pasteurianum, the enzyme has an anabolic function in furnishing the cells with C1 units (see reductive monocarboxylic acid cycle).
